Hemangiopericytic Meningioma
Organism: Homo sapiens
Source: DisGeNet, disease

Members (12):
1. AKT1, ALAD, BAP1, CST3, CSTB, CTSL, HES1, MLLT10, NF2, PGR, PTEN, SMO